MNXR191234: phosphatidylethanolamine phosphatidohydrolase

Reaction: Phosphatidate (MNXM1107826) + ethanolamine (MNXM218) = phosphatidylethanolamine (MNXM115) + H(+) (MNXM1) + H2O (WATER)
Mass and charge balanced.
Compounds:
- Phosphatidate (MNXM1107826; keggC:C00416), C5H7O8P*2, charge 0, SMILES [*]C(=O)OCC(COP(=O)(O)O)OC([*])=O
- ethanolamine (MNXM218; chebi:57603), C2H8NO, charge 1, SMILES [NH3+]CCO
- phosphatidylethanolamine (MNXM115; chebi:16038), C7H12NO8P*2, charge 0, SMILES [*]C(=O)OCC(COP(=O)(O)OCCN)OC([*])=O
- H(+) (MNXM1; mnx:PROTON), H, charge 1, SMILES [H+]
- H2O (WATER; mnx:WATER), H2O, charge 0, SMILES [H]O[H]
EC numbers: 3.1.4.4 (phospholipase D)

The same reaction in each source database:
- KEGG R02051 (phosphatidylethanolamine phosphatidohydrolase): Phosphatidylethanolamine + H2O <=> Ethanolamine + Phosphatidate
